Thermodynamics of the reactions of [glutamate-ammonia-ligase] adenylyltransferase (EC 2.7.7.42), NIST TECRDB

ATP(aq) + [L-glutamate:ammonia ligase(ADP-forming)](aq) = pyrophosphate(aq) + adenylyl-[L-glutamate:ammonia ligase(ADP-forming)](aq)
  Mantel M.; Holzer H.; Proc. Natl. Acad. Sci. USA; 65 660 (1970). Buffer: Tris (0.1 mol dm-3) + HCl.
  - K' 8.5, T 303.15 K, pH 7.36, rating B
ATP(aq) + [L-glutamate:ammonia ligase(ADP-forming)](aq) = pyrophosphate(aq) + adenylyl-[L-glutamate:ammonia ligase(ADP-forming)](aq)
  Wohlhueter R.M.; Eur. J. Biochem.; 21 575 (1971). Method: enzymatic assay. Buffer: Tris (0.10 mol dm-3) + HCl.
  - K' 57.4, T 278.5 K, pH 7.4, pMg 2, rating A
  - K' 28.8, T 283.2 K, pH 7.4, pMg 2, rating A
  - K' 21.8, T 288 K, pH 7.4, pMg 2, rating A
  - K' 12.3, T 303.15 K, pH 7.4, pMg 2.3, rating A
  - K' 23.6, T 303.15 K, pH 7.4, pMg 2, rating A
  - K' 38.2, T 303.15 K, pH 7.4, pMg 1.7, rating A
  - K' 48.2, T 303.15 K, pH 7.57, pMg 2, rating A
  - K' 18.5, T 309.5 K, pH 7.4, pMg 2, rating A
  - K' 19.6, T 298.2 K, pH 7.4, pMg 2, rating A
  - K' 17.8, T 303 K, pH 7.4, pMg 2, rating A
  - K' 5, T 303.15 K, pH 6.73, pMg 2, rating A
  - K' 12.8, T 303.15 K, pH 7.03, pMg 2, rating A
  - K' 12.9, T 303.15 K, pH 7, pMg 2, rating A